The biosynthetic pathway of pyrimidine nucleotide in B
Metabolic and genetic factors affecting the productivity of pyrimidine nucleoside in Bacillus subtilis. Hui Zhu, et al. Microb Cell Fact. 2015;14:54. PMC4403831, F1

The biosynthetic pathway of pyrimidine nucleotide in B. subtilis.

Automatic matches of the figure's words to Homo sapiens gene names (unchecked): CMPK2, CUX1, CXCL9, SLC25A1, PDP1, UPP1, UBR5, MATN1
